Participants:
- fluconazole (inside): CHEBI:46081; formula C13H12F2N6O, charge 0; SMILES OC(Cn1cncn1)(Cn1cncn1)c1ccc(F)cc1F
- ATP [ATP(4−)]: CHEBI:30616; formula C10H12N5O13P3, charge -4; SMILES Nc1ncnc2c1ncn2[C@@H]1O[C@H](COP(=O)([O-])OP(=O)([O-])OP(=O)([O-])[O-])[C@@H](O)[C@H]1O
- H2O [water]: CHEBI:15377; formula H2O, charge 0; SMILES O
- fluconazole (outside): CHEBI:46081; formula C13H12F2N6O, charge 0; SMILES OC(Cn1cncn1)(Cn1cncn1)c1ccc(F)cc1F
- ADP [ADP(3−)]: CHEBI:456216; formula C10H12N5O10P2, charge -3; SMILES Nc1ncnc2c1ncn2[C@@H]1O[C@H](COP(=O)([O-])OP(=O)([O-])[O-])[C@@H](O)[C@H]1O
- phosphate [hydrogenphosphate]: CHEBI:43474; formula HO4P, charge -2; SMILES O=P([O-])([O-])O
- H(+) [hydron]: CHEBI:15378; formula H, charge 1; SMILES [H+]
Reaction SMILES (left to right): OC(CN1C=NC=N1)(CN1C=NC=N1)C1=C(F)C=C(F)C=C1.NC1=NC=NC2=C1N=CN2[C@@H]1O[C@H](COP(=O)([O-])OP(=O)([O-])OP(=O)([O-])[O-])[C@@H](O)[C@H]1O.[H]O[H]>>OC(CN1C=NC=N1)(CN1C=NC=N1)C1=C(F)C=C(F)C=C1.NC1=NC=NC2=C1N=CN2[C@@H]1O[C@H](COP(=O)([O-])OP(=O)([O-])[O-])[C@@H](O)[C@H]1O.O=P([O-])([O-])O.[H+]
Status: approved, transport across a membrane, chemically balanced.

Enzymes curated in Swiss-Prot (17 proteins, 8 organisms):
- Aspergillus fumigatus (strain ATCC MYA-4609 / CBS 101355 / FGSC A1100 / Af293) (Neosartorya fumigata): abcC, ABC multidrug transporter C (E9RBG1; physiological direction left-to-right; experimental; PMID:32209680); atrF, ABC multidrug transporter atrF (Q4WDD4; experimental; PMID:26933209); abcF, ABC multidrug transporter F (Q4WDV4; physiological direction left-to-right; experimental; PMID:32209680); abcI, ABC multidrug transporter I (Q4WUS1; physiological direction left-to-right; experimental; PMID:32209680); atrI, ABC multidrug transporter atrI (Q4WWW3; experimental; PMID:26933209)
- Candidozyma auris (Yeast) (Candida auris): CDR1, Pleiotropic ABC efflux transporter of multiple drugs CDR1 (A0A2H1A768; physiological direction left-to-right; experimental; PMID:33353950, PMID:36836283)
- Cryptococcus deuterogattii (strain R265) (Cryptococcus gattii VGII (strain R265)): MDR1, ABC multidrug transporter MDR1 (A0A095C325; physiological direction left-to-right; experimental; PMID:25630649); AFR2, ABC multidrug transporter AFR2 (P9WEU3; physiological direction left-to-right; experimental; PMID:25630649); AFR1, ABC multidrug transporter AFR1 (P9WEU4; physiological direction left-to-right; experimental; PMID:25630649)
- Cryptococcus neoformans (strain H99 / ATCC 208821 / CBS 10515 / FGSC 9487) (Cryptococcus neoformans var. grubii serotype A): MDR1, ABC multidrug transporter MDR1 (J9VF33; physiological direction left-to-right; experimental; PMID:25630649); AFR1, ABC multidrug transporter AFR1 (J9VME1; physiological direction left-to-right; experimental; PMID:25630649); AFR2, ABC multidrug transporter AFR2 (J9VPA2; physiological direction left-to-right; experimental; PMID:25630649)
- Trichophyton rubrum (strain ATCC MYA-4607 / CBS 118892) (Athlete's foot fungus): MDR3, ABC multidrug transporter MDR3 (F2SG60; physiological direction left-to-right; experimental; PMID:31501141); MDR1, ABC multidrug transporter MDR1 (F2SHL1; physiological direction left-to-right; experimental; PMID:31501141)
- Trichophyton equinum (strain ATCC MYA-4606 / CBS 127.97) (Horse ringworm fungus): MDR1, ABC multidrug transporter MDR1 (F2PLH2; physiological direction left-to-right; by similarity)
- Trichophyton interdigitale (strain MR816): MDR1, ABC multidrug transporter MDR1 (A0A059J0G5; physiological direction left-to-right; by similarity)
- Trichophyton tonsurans (strain CBS 112818) (Scalp ringworm fungus): MDR1, ABC multidrug transporter MDR1 (F2RSQ6; physiological direction left-to-right; by similarity)

Literature: PMID:31501141

These participants make up RHEA:61916: fluconazole(in) + ATP + H2O = fluconazole(out) + ADP + phosphate + H(+)
